A KEGG ortholog group

## Diseases
* Craniofacial dysmorphism, skeletal anomalies, and mental retardation syndrome (H02415)

## Functional classification
* KEGG Orthology (KO) > Brite Hierarchies > Protein families: genetic information processing > Membrane trafficking
* KEGG Orthology (KO) > Brite Hierarchies > Protein families: signaling and cellular processes > Transporters
* Membrane trafficking > Endoplasmic reticulum (ER) - Golgi transport > Others > Multi-pass translocon (MPT) complex
* Transporters > Other transporters > Pores ion channels

Name of this ortholog: calcium load-activated calcium channel
KEGG ortholog K21891
Symbol: TMCO1

## Genes in model organisms
* Homo sapiens (human): TMCO1
* Mus musculus (house mouse): Tmco1
* Drosophila melanogaster (fruit fly): CG10470
* Caenorhabditis elegans (nematode): F22B5.10
* Arabidopsis thaliana (thale cress): AT3G12030, AT5G06660
* Rattus norvegicus (rat): Tmco1
* Danio rerio (zebrafish): tmco1
* Oryza sativa japonica (Japanese rice): 4333937

## Cross-references
* GO: 0005262
* TC: 1.A.106.1

## References
* Iwamuro S et al. Multi-ubiquitination of a nascent membrane protein produced in a rabbit reticulocyte lysate. J Biochem 126:48-53 (1999) doi:10.1093/oxfordjournals.jbchem.a022435
